A KEGG ortholog group

[Pathways]
- Circadian rhythm - plant (map04712)

This ortholog is pseudo-response regulator 7.
KEGG ortholog K12129
Symbol: PRR7

[Genes in model organisms]
- Arabidopsis thaliana (thale cress): PRR7
- Oryza sativa japonica (Japanese rice): OsPRR73, DTH7

[References]
- Matsushika A et al. Circadian waves of expression of the APRR1/TOC1 family of pseudo-response regulators in Arabidopsis thaliana: insight into the plant circadian clock. Plant Cell Physiol 41:1002-12 (2000) doi:10.1093/pcp/pcd043
- Liu T et al. Direct regulation of abiotic responses by the Arabidopsis circadian clock component PRR7. Plant J 76:101-14 (2013) doi:10.1111/tpj.12276
